A KEGG ortholog group

Reactions catalysed:
* Parapyruvate <=> 2 Pyruvate (R00008)
* 4-Carboxy-4-hydroxy-2-oxoadipate <=> Oxaloacetate + Pyruvate (R00350)

Pathways:
* Benzoate degradation (map00362)
* C5-Branched dibasic acid metabolism (map00660)
* Metabolic pathways (map01100)
* Microbial metabolism in diverse environments (map01120)

Functional classification:
* Enzymes > 4. Lyases > 4.1  Carbon-carbon lyases > 4.1.3  Oxo-acid-lyases > 4.1.3.17  this ortholog

Name of this ortholog: 4-hydroxy-4-methyl-2-oxoglutarate aldolase
KEGG ortholog K10218
Symbol: ligK, galC
EC: 4.1.3.17

Cross-references:
* COG: COG0684
* GO: 0047443

References:
* Wang W et al. Structural and kinetic characterization of 4-hydroxy-4-methyl-2-oxoglutarate/4-carboxy-4-hydroxy-2-oxoadipate aldolase, a protocatechuate degradation enzyme evolutionarily convergent with the HpaI and DmpG pyruvate aldolases. J Biol Chem 285:36608-15 (2010) doi:10.1074/jbc.M110.159509
